A human gene variant entry

[Variations]
  mutation D816Y; ClinVar: 13860; dbSNP: rs121913506; COSM: 1310
  mutation D816H; ClinVar: 13863; dbSNP: rs121913506; COSM: 1311
  mutation D816V; ClinVar: 13852; dbSNP: rs121913507; COSM: 1314

[Networks]
  ERK signaling (cancer) (nt06210)
  PI3K signaling (cancer) (nt06214)
  Acute myeloid leukemia (nt06275)
  MAPK signaling (nt06526)
  PI3K signaling (nt06530)

[Diseases]
  Acute myeloid leukemia (H00003)

[Drugs that target it]
  Avapritinib: D11279<US>
  Bezuclastinib: D12600
  Tuspetinib: D12476

Name of this variant: KIT kinase domain mutation
KEGG variant 3815v1, Homo sapiens
Type: Gain of function
Gene: KIT  mast/stem cell growth factor receptor Kit isoform 1 precursor

[References]
  Schnittger S et al. KIT-D816 mutations in AML1-ETO-positive AML are associated with impaired event-free and overall survival. Blood 107:1791-9 (2006) doi:10.1182/blood-2005-04-1466
